A biochemical reaction

[Equation]
Isopenicillin N + Phenylacetyl-CoA + H2O <=> Penicillin G + L-2-Aminoadipate + CoA

[Compounds]
- H2O (C00001, H2O)
- CoA (C00010, C21H36N7O16P3S)
- Phenylacetyl-CoA (C00582, C29H42N7O17P3S)
- L-2-Aminoadipate (C00956, C6H11NO4)
- Penicillin G (C05551, C16H18N2O4S)
- Isopenicillin N (C05557, C14H21N3O6S)

[Substrate-product pairs]
- CoA / Phenylacetyl-CoA (RC00004)
- L-2-Aminoadipate / Isopenicillin N (RC00090)

Name of this reaction: acyl-CoA:isopenicillin N N-acyltransferase
KEGG reaction R04868

[Enzymes]
- isopenicillin-N N-acyltransferase (EC 2.3.1.164)

[Comment]
- general reaction: R06361

[Cross-references]
- RHEA: 20723
